Organism: Homo sapiens
Type: enzyme
EC: 2.7.11.1
Location: Cytoplasm
General function: Involved in protein kinase activity
Specific function: Casein kinases are operationally defined by their preferential utilization of acidic proteins such as caseins as substrates. It can phosphorylate a large number of proteins. Participates in Wnt signaling
Domains: Pkinase (PF00069), CK1gamma_C (PF12605)

Associated metabolites
Adenosine triphosphate; ADP

Gene Ontology
Function: protein serine/threonine kinase activity; protein kinase activity; atp binding; adenyl ribonucleotide binding; purine nucleoside binding; binding; catalytic activity; transferase activity; transferase activity, transferring phosphorus-containing groups; kinase activity; adenyl nucleotide binding; nucleoside binding
Process: phosphate metabolic process; metabolic process; protein amino acid phosphorylation; phosphorylation; cellular metabolic process; phosphorus metabolic process

References
PMID 15489334, PMID 18691976, PMID 19369195, PMID 9925945

Protein: Casein kinase I isoform gamma-3 (gene CSNK1G3, UniProt Q9Y6M4, HMDBP09460, locus 5q23); also called CKI-gamma 3